Pathway figure: lncRNAs involved in the IFN antiviral response
Paper: Long Non-coding RNAs: Regulators of Viral Infection and the Interferon Antiviral Response. Lipeng Qiu, et al. Front Microbiol. 2018;9:1621. PMC6060254, FIGURE 1
Possible Homo sapiens genes, matched automatically to the figure's text: JAK2, TYK2, JAK1, CGAS, MX1, BST2, IFI6, GBP1, NRAV, BISPR, EGOT, OAS1, IFIT1, IFITM1, TLR3, TLR7, MYD88, TBK1, IRF9, NRIR, ISG15, IFITM3, OASL, RSAD2, CMPK2, LUARIS, IRF7, NEAT1, IRF3, USP18, MAVS

Caption: lncRNAs involved in the IFN antiviral response. Viral DNAs or RNAs are recognized by pattern recognition receptors (PRRs), such as retinoid acid inducible gene I (RIG)-I-like receptors (RLRs), Toll-like receptors (TLRs), and cyclic guanosine-monophosphate adenosine-monophosphate (cGAMP) synthase (cGAS). Subsequently, adaptor proteins, such as mitochondrial activator of virus signaling (MAVS), Toll-IL-1 receptor (TIR)-domain-containing adaptor inducing IFN-β (TRIF), myeloid differentiation primary response 88 (MyD88), and stimulator of IFN genes (STING), are activated, leading to the activation of interferon response factors (IRF) 3/7 or NF-κB. Phosphorylated dimers of IRF3/7 or NF-κB then translocate to the nucleus, bind to the promoters of target genes, and trigger the expression of IFNs. IFNs exerts their antiviral effects by binding to their corresponding receptors, and signaling through Janus kinase (JAK)-signal transducer and activator of transcription (STAT) pathway to induce the expression of IFN-stimulated genes (ISGs), which can function as antiviral effectors, positive regulators or negative regulators of the IFN pathway. Some host lncRNAs (red color) and viral lncRNAs (blue color) can modulate the activities of transcription factors, or the expression of ISGs, and thus impact on the IFN antiviral response.
